FOLLICULAR HELPER T CELLS: LINEAGE AND LOCATION
FOLLICULAR HELPER T CELLS: LINEAGE AND LOCATION. Nicolas Fazilleau, et al. Immunity. ;30(3):324-335. PMC2731675, F3

The left side of this figure depicts the molecular interactions associated with continuous movement of variant GC B cells along the stromal network of mature FDC that have coated immune complexes on their dense light zone processes through FcR and complement receptors. The right side of the figure depicts the intercellular engagement of a GC TFH cell and a GC B cell. We have not labeled the molecules as there is still very little information on the molecular nature of this interaction regarding cell surface molecules or secreted cytokines. The phenotype that has been reported is largely similar between effector TFH cells and their GC TFH counterparts. The far right of figure depicts the predicted cellular outcomes of Checkpoint IIIA and IIIB interactions based on the known output of the GC reaction. There are broadly two classes of memory B cell that exits the GC 1) high affinity precursors for the memory response to antigen re-challenge that exist in a variety of physiological states and 2) long-lived PCs that contribute high affinity antibodies to the circulation of the animal largely for life. The latter compratment is not considered able to react to antigen re-challenge but is nevertheless considered a component of long-term B immunity. Finally, each post-GC pathway potentially comprises of all antibody isotypes that we propose may be considered to be separable lineages of memory B cells. For example, it is likely that IgG1 memory B cells have diverged in development from IgA memory B cells and not only received distinct inducing signals to develop in the first place (at Checkpoint II), but reside in separable microenvironmental niches around the body with distinguishable migratory phenotype, but also require unique activation requirements upon antigen re-challenge.

Candidate Homo sapiens genes, from OCR of the figure and alias matching: GC, BCR, CD40, IL1A, PC
Candidate Mus musculus genes, from OCR of the figure and alias matching: Gc, Fcr, Bcr, Cd40, Il1a, pc
